# Nfasc (neurofascin)

Organism: Rattus norvegicus
Source: PhosphoSitePlus regulatory sites

Modified sites with a known effect (1):
- Y1212 phosphorylation: DGSFIGQyTVRKDKE | domain Bravo_FIGEY | function: molecular association, regulation | protein binding: ANK1 (disrupted) | PMID 9151675

Protein type: Membrane protein, integral; Motility/polarity/chemotaxis
UniProt: P97685
